Glycolysis / Gluconeogenesis and Methane metabolism in Kluyveromyces lactis NRRL Y-1140
Subsystem of OptFlux repository model iOD907, a genome-scale metabolic model of Kluyveromyces lactis NRRL Y-1140. It holds 1 reaction and 1 gene.

reaction | equation | compartment | EC | gene rule | PMID
R00658 C3 (2-Phospho-D-glycerate<=>Phosphoenolpyruvate+H2O) | C00631 2-Phospho-D-glycerate <-> C00074 Phosphoenolpyruvate + C00001 H2O | cytoplasmic | 4.2.1.11 | ENO_KLLA0A09185g | -